# ZNF195 (zinc finger protein 195)

Organism: Homo sapiens
Source: CollecTRI
Content: signed transcription factor to target gene interactions collected from curated and text-mined resources

Targets with no sign in the literature, counted as activated by default (1):
- JUN (Jun proto-oncogene, AP-1 transcription factor subunit): ExTRI; PMID 9018141
